# Retinol dehydrogenase 12 (gene RDH12, UniProt P59837, BMDBP01288)

Organism: Bos taurus
Type: enzyme
EC: 1.1.1.300
General function: Lipid transport and metabolism
Specific function: Exhibits an oxidoreductive catalytic activity towards retinoids. Most efficient as an NADPH-dependent retinal reductase. Displays high activity toward 9-cis and all-trans-retinol. Also involved in the metabolism of short-chain aldehydes. No steroid dehydrogenase activity detected. Might be the key enzyme in the formation of 11-cis-retinal from 11-cis-retinol during regeneration of the cone visual pigments (By similarity).

## Reactions
11-cis-Retinaldehyde => Retinal
11-cis-Retinaldehyde + NADP => 11-cis-Retinol + NADPH
Vitamin A + NADP => Retinal + NADPH
9-cis-Retinol + NADP => 9-cis-Retinal + NADPH

## Associated metabolites
NADP

## Pathways
Retinol Metabolism (SMP0087260)